Ajuba (MGI:MGI:1341886)
Organism: Mus musculus
Type: Gene Ontology causal activity model

Annotated activities:
- Ajuba has actin filament binding [PMID 12417594]
- Ajuba has alpha-catenin binding [PMID 12417594]
- Ajuba has chromatin binding [PMID 18347060]
- Ajuba acts causally upstream of or within calcium-dependent cell-cell adhesion (occurs in skin) [PMID 12417594]
- Ajuba acts causally upstream of or within positive regulation of MAP kinase activity [PMID 10330178]
- Ajuba acts causally upstream of or within miRNA-mediated post-transcriptional gene silencing [GO_REF:0000008]
- Ajuba acts causally upstream of or within intracellular protein localization (occurs in fibroblast; primary input Pip5k1a) [PMID 15870270]
- Ajuba acts causally upstream of or within focal adhesion assembly [PMID 15728191]
- Ajuba acts causally upstream of or within lamellipodium assembly [PMID 15728191]
- Ajuba acts causally upstream of or within negative regulation of transcription by RNA polymerase II [PMID 18347060]
- Ajuba acts causally upstream of or within wound healing, spreading of epidermal cells [PMID 15728191]
- Ajuba acts causally upstream of or within positive regulation of kinase activity (input Pip5k1a) [PMID 15870270]
- Ajuba acts causally upstream of or within positive regulation of protein-containing complex assembly [GO_REF:0000008]
- Ajuba acts causally upstream of or within positive regulation of biosynthetic process [PMID 15870270]
- Ajuba acts causally upstream of or within regulation of cell migration [PMID 15728191]
- Ajuba acts causally upstream of or within glycerophospholipid biosynthetic process [PMID 15870270]
- Ajuba acts causally upstream of or within negative regulation of kinase activity (input Pip4k2b) [PMID 15870270]
- Ajuba acts causally upstream of or within regulation of GTPase activity [PMID 15728191]
- Ajuba has protein binding; input Grb2 [PMID 10330178]
- Ajuba has protein binding; input Pip5k1a [PMID 15870270]
- Ajuba has protein kinase activator activity; part of positive regulation of canonical NF-kappaB signal transduction [PMID 15870274]
Other statements:
- Ajuba (located in P-body) [GO_REF:0000008]
- Ajuba (located in cell-cell junction) [GO_REF:0000008]
- Ajuba (located in cytosol) [PMID 10330178]
- Ajuba (located in focal adhesion) [PMID 15728191]
- Ajuba (located in lamellipodium) [PMID 15728191]
- Ajuba (located in nucleus (part of 2-cell stage embryo)) [PMID 19376971]
- Ajuba (located in nucleus) [PMID 18347060]
- Ajuba (part of transcription regulator complex) [PMID 18347060]